Pathway: D-alanine degradation
Organism: Edwardsiella ictaluri (strain 93-146)

Class: Amino-acid degradation

Sub-pathway: NH(3) and pyruvate from D-alanine
Step 1 of 1: D-amino acid dehydrogenase, gene dadA (NT01EI_1632), UniProt C5B9W5, EC 1.4.99.-
  a D-alpha-amino acid + A + H2O = a 2-oxocarboxylate + AH2 + NH4(+) [RHEA:18125]
  Cofactors: FAD
